Caption: Energy conservation mechanisms in C. ljungdahlii. (A) Shown is the Wood-Ljungdahl pathway with an emphasis on the electron bifurcation in the Wood-Ljungdahl pathway at the methylene-tetrahydrofolate deydrogenase small subunit to generate reduced ferredoxin. The detailed Wood-Ljungdahl pathway is shown in Figure . Reaction abbreviations are the same as those in Figure . (B) Energy conservation through proton gradient established at the Rnf complex. (C) Identification of a gene encoding the electron bifurcating transhydrogenase for the generation of NADPH during autotrophic growth (Nfn complex). (D) Electron bifurcating hydrogenase for the reduction of ferredoxin from hydrogen during autotrophic growth. Yellow nodes indicate the oxidized form of reducing equivalents and blue nodes indicate the reduced form.
Paper: Characterizing acetogenic metabolism using a genome-scale metabolic reconstruction of Clostridium ljungdahlii. Harish Nagarajan, et al. Microb Cell Fact. 2013;12:118-118. PMC4222884, F3
Pathway figure: Energy conservation mechanisms in C
